tRNA (carboxymethyluridine34-5-O)-methyltransferase
EC 2.1.1.229
Class: Transferases > Transferring one-carbon groups > Methyltransferases
Systematic name: S-adenosyl-L-methionine:tRNA (carboxymethyluridine34-5-O)-methyltransferase
Also called: ALKBH8; ABH8; Trm9; tRNA methyltransferase 9

Reaction:
* S-adenosyl-L-methionine + carboxymethyluridine34 in tRNA = S-adenosyl-L-homocysteine + 5-(2-methoxy-2-oxoethyl)uridine34 in tRNA

Substrates:
* S-adenosyl-L-methionine; carboxymethyluridine34 in tRNA

Products:
* S-adenosyl-L-homocysteine; 5-(2-methoxy-2-oxoethyl)uridine34 in tRNA

Comment:
* The enzyme catalyses the posttranslational modification of uridine residues at the wobble position 34 of the anticodon loop of tRNA.

Orthologs:
* alkylated DNA repair protein alkB homolog 8 (ALKBH8, TRM9, K10770): human ALKBH8; Arabidopsis TRM9, AT1G36310
* tRNA (uracil-5-)-methyltransferase TRM9 (TRM9, K15444): budding yeast TRM9

History:
* EC 2.1.1.229 created 2011

References:
* Fu D et al. Human AlkB homolog ABH8 Is a tRNA methyltransferase required for wobble uridine modification and DNA damage survival. Mol Cell Biol 30:2449-59 (2010) PMID:20308323
* Songe-Moller L et al. Mammalian ALKBH8 possesses tRNA methyltransferase activity required for the biogenesis of multiple wobble uridine modifications implicated in translational decoding. Mol Cell Biol 30:1814-27 (2010) PMID:20123966
* Kalhor HR and Clarke S. Novel methyltransferase for modified uridine residues at the wobble position of tRNA. Mol Cell Biol 23:9283-92 (2003) PMID:14645538
